Organism: Homo sapiens
Category: Drug Action

Description:
Pregabalin is an anticonvulsant drug used to treat neuropathic pain conditions and fibromyalgia, and for the treatment of partial onset seizures in combination with other anticonvulsants. Pregabalin is structurally similar to gamma-aminobutyric acid (GABA) - an inhibitory neurotransmitter. Its properties include anxiolytic, anticonvulsant and analgesic effects. Although the structure of pregabalin is similar to gamma-aminobutyric acid (GABA), it does not bind to GABA receptors. Instead, it binds the alpha2-delta subunit of presynaptic voltage-gated calcium channels in the central nervous system. Pregabalin does not modulate dopamine receptors, serotonin receptors, opiate receptors, sodium channels or cyclooxygenase activity. In glutamatergic neurons, glutamate is synthesized from the amino acid glutamine and transported into synaptic vesicles by excitatory amino acid transporter and stored until an action potential arrives at the nerve terminal. When an action potential does arrive at the nerve terminal, this triggers the opening of voltage gated L-type calcium channel, leading to the influx of calcium ions into the presynaptic nerve terminal. The influx of calcium triggers the release of the stored neurotransmitter into the synapse via exocytosis. Glutamate is an excitatory neurotransmitter, thus, once it gets in the synapse it activates NMDA and AMPA receptors. Activation of NMDA receptors results in calcium ions being transported into the post synaptic neuron. Activation of AMPA receptor results in sodium being transported into the post synaptic neuron. The influx of cations into the post synaptic neuron leads to depolarization/ excitation of the neuron. Pregabalin inhibits subunit alpha-2/delta-1 of the voltage gated L-type calcium channel. This prevents the influx of calcium ions when an action potential arrives at the nerve terminal. With low calcium concentration in the presynaptic neuron, excitatory neurotransmitters like glutamate cannot be released and thus the electrical signal is terminated. This is beneficial in conditions like seizures, to prevent the uncontrolled electrical activity that occurs in the brain during an epileptic episode. Pregabalin is an oral drug administered in the fasted state, pregabalin absorption is rapid, and extensive. Common side effects of taking pregabalin include drowsiness, dizziness, blurred vision, difficulty with concentration/attention, dry mouth, edema, and weight gain. Following rapid or abrupt discontinuation of pregabalin, some patients reported symptoms including insomnia, nausea, headache, anxiety, nervousness, irritability, hyperhidrosis, and diarrhea. Chronic use of pregabalin can result in physical dependence, and there is a risk of abuse associated with its use, especially in patients on opioid medicines or who have a history of substance abuse.

Proteins:
Glutamate [NMDA] receptor subunit epsilon-1 (GRIN2A, Q12879); Glutamate [NMDA] receptor subunit zeta-1 (GRIN1, Q05586); Glutamate [NMDA] receptor subunit epsilon-3 (GRIN2C, Q14957); Glutamate [NMDA] receptor subunit epsilon-2 (GRIN2B, Q13224); Glutamate [NMDA] receptor subunit epsilon-4 (GRIN2D, O15399); Glutamate receptor 1 (GRIA1, P42261); Glutamate receptor 2 (GRIA2, P42262); Voltage-dependent calcium channel subunit alpha-2/delta-1 (CACNA2D1, P54289); Voltage-dependent L-type calcium channel subunit beta-1 (CACNB1, Q02641); Voltage-dependent L-type calcium channel subunit alpha-1C (CACNA1C, Q13936); Vesicular glutamate transporter 1 (SLC17A7, Q9P2U7); Excitatory amino acid transporter 2 (SLC1A2, P43004); Glutaminase kidney isoform, mitochondrial (GLS, O94925); Glutamate [NMDA] receptor subunit 3B (GRIN3B, O60391); Glutamate [NMDA] receptor subunit 3A (GRIN3A, Q8TCU5)

Compounds and other labels in the diagram:
Activation; Ammonium; Calcium; Dopamine; L-Glutamic acid; L-Glutamine; Pregabalin; Sodium; Water

References:
PMID 25236722, PMID 29261857, PMID 21499247, PMID 23933819, PMID 24504326, PMID 25864721, PMID 8406025, PMID 7679115, PMID 9037519

Pathway: Pregabalin Action Pathway (SMP0125115, PW126653)